FGG: innate immunity interactions
Curated in InnateDB. Organism: Homo sapiens.

- CTR9 physically interacts with FGG (physical interaction; FGG dna). chromatin immunoprecipitation assays, liver cancer cell, PMID 17911113
- Complex of 103 interactors (physical association). anti bait coimmunoprecipitation, peripheral blood, PMID 22278372
- F2 physically interacts with FGG (physical interaction). surface plasmon resonance, PMID 21757718
- FGG physically interacts with CDC73 (physical interaction; FGG dna). chromatin immunoprecipitation assays, liver cancer cell, PMID 17911113
- FGG physically interacts with HRG (physical interaction). surface plasmon resonance, PMID 21757718
- FGG physically interacts with STAT3 (physical interaction; FGG dna). chromatin immunoprecipitation assays, liver cancer cell, PMID 17911113
- IL7R interacts with FGG (physical association). anti bait coimmunoprecipitation, CD4-positive helper T cell, PMID 20167604
- LEO1 physically interacts with FGG (physical interaction; FGG dna). chromatin immunoprecipitation assays, liver cancer cell, PMID 17911113